Pathway: coenzyme A biosynthesis
Organism: Rhodopseudomonas palustris (strain BisB5)

Class: Cofactor biosynthesis

Sub-pathway: CoA from (R)-pantothenate
Step 1 of 5: Pantothenate kinase, gene coaA (RPD_0409), UniProt Q13E42, EC 2.7.1.33
  (R)-pantothenate + ATP = (R)-4'-phosphopantothenate + ADP + H(+) [RHEA:16373]
  Location: Cytoplasm
  Evidence for the pathway: by sequence model
Step 4 of 5: Phosphopantetheine adenylyltransferase, gene coaD (RPD_2598), UniProt Q137B2, EC 2.7.7.3
  (R)-4'-phosphopantetheine + ATP + H(+) = 3'-dephospho-CoA + diphosphate [RHEA:19801]
  Cofactors: Mg(2+)
  Location: Cytoplasm
  Function: Reversibly transfers an adenylyl group from ATP to 4'-phosphopantetheine, yielding dephospho-CoA (dPCoA) and pyrophosphate.
  Evidence for the pathway: by sequence model
